MNXR201803: reaction in the MetaNetX namespace

Reaction: ADP [side 1] + AMP [side 2] = ADP [side 2] + AMP [side 1]
Mass and charge balanced. Transport between compartments.
Compounds:
- ADP (MNXM40333; chebi:456216), C10H12N5O10P2, charge -3, SMILES NC1=NC=NC2=C1N=CN2[C@@H]1O[C@H](COP(=O)([O-])OP(=O)([O-])[O-])[C@@H](O)[C@H]1O
- AMP (MNXM728294; chebi:456215), C10H12N5O7P, charge -2, SMILES NC1=NC=NC2=C1N=CN2[C@@H]1O[C@H](COP(=O)([O-])[O-])[C@@H](O)[C@H]1O

The same reaction in each source database:
- Rhea 72851: AMP(in) + ADP(out) = AMP(out) + ADP(in)
